MNXR152574: RXN-92.c

Reaction: UDP + H(+) + 4-O-(beta-D-glucosyl)-4-trans-sinapoyl aldehyde = UDP-alpha-D-glucose + (E)-sinapaldehyde
Mass and charge balanced.
EC numbers: 2.4.1; 2.4.1.-; 2.4.1.111 (coniferyl-alcohol glucosyltransferase)

The same reaction in each source database:
- MetaCyc RXN-92: UDP-alpha-D-glucose + sinapaldehyde => H+ + sinapaldehyde glucoside + UDP
- Rhea 57712: (E)-sinapaldehyde + UDP-alpha-D-glucose = 4-O-(beta-D-glucosyl)-4-trans-sinapoyl aldehyde + UDP + H(+)
- SABIO-RK 10857: UDPglucose + Sinapoyl aldehyde = UDP + Sinapyl aldehyde-4-O-beta-D-glucopyranoside
- ModelSEED rxn25440 (RXN-92.c): Sinapaldehyde + UDP-GLUCOSE = UDP + sinapaldehyde glucoside
- ModelSEED rxn25441 (RXN-92.c.metaexp.CPD-12575): UDP-glucose + Sinapaldehyde = UDP + sinapaldehyde glucoside
